3-aminopiperidine-2-one
Rattus norvegicus, Comparative Toxicogenomics Database, MeSH C016997

Effects on cell and tissue processes:
- [Benzo(a)pyrene affects heterocycle metabolic process] which results in increased abundance of 3-aminopiperidine-2-one, in Lung (PMID 36736873)
